C17orf75: innate immunity interactions
Curated in InnateDB. Organism: Homo sapiens.

- C17orf75 interacts with Stat3 (physical association). pull down, epithelial cell, embryonic kidney cell line, PMID 24013128